JUN (Jun proto-oncogene, AP-1 transcription factor subunit) (part 2 of 2)
Homo sapiens, OmniPath curated transcription factor targets

Targets, with the resources that list them, continued:
- TNFAIP6: CollecTRI, DoRothEA, ExTRI, RegNetwork, SIGNOR, TRED; PMID 7935377, 8454627
- MGP: CollecTRI, DoRothEA, RegNetwork, TRED, TRRUST; PMID 11425864
- IGF1: CollecTRI, DoRothEA, DoRothEA-A, ExTRI, HTRI, HTRIdb, JASPAR, NTNU.Curated, RegNetwork, TRED; PMID 19103645, 19920132, 8206951, 8439327
- TERF1: KEGG
- QKI: ENCODE-distal
- MMP20: CollecTRI, DoRothEA, ExTRI, TRRUST; PMID 17611094
- ID1: ENCODE-proximal
- AFAP1L2: ENCODE-distal
- ARHGAP24: DoRothEA, ENCODE-proximal, ReMap
- PLAT: CollecTRI, DoRothEA, ExTRI, NTNU.Curated, ReMap, RegNetwork, TRED, TRRUST; PMID 12960165, 1331936, 16515541, 18982462, 1903195, 1963081, 3135941, 8647095 and 1 more
- PRKCB: DoRothEA, ENCODE-distal, RegNetwork, TRED
- CDRT15P3: ENCODE-distal
- PDHA1: CollecTRI, DoRothEA, RegNetwork, TRED, TRRUST; PMID 8476854
- CXCR4: CollecTRI, ENCODE-distal, NTNU.Curated; PMID 17130833
- GGTLC2: ENCODE-distal
- POLR1H: ENCODE-proximal
- PENK: CollecTRI, DoRothEA, ExTRI, GEREDB, NFIRegulomeDB, RegNetwork, TRED, TRRUST; PMID 1491720, 2512642, 7477937, 7935470, 8632147, 8931456, 9147818
- PNN (pinin, desmosome associated protein): ENCODE-proximal
- TM4SF5: ENCODE-distal
- CPED1: DoRothEA, ENCODE-distal, ENCODE-proximal, ReMap
- ZNF280A (zinc finger protein 280A): ENCODE-proximal
- ENSA: ENCODE-proximal
- NUP214: CollecTRI, ENCODE-proximal, ExTRI; PMID 12200429
- TNFRSF1A: ENCODE-distal
- ATP8B1: DoRothEA, ENCODE-distal, ReMap
- MMP2: CollecTRI, DoRothEA, ExTRI, GEREDB, KEGG, NTNU.Curated, RegNetwork, TRED, TRRUST; PMID 11414701, 14767528, 15212943, 15777790, 16000878, 17116726, 19268464, 19940138 and 1 more
- MEF2D: CollecTRI, DoRothEA, TRRUST; PMID 12054430
- ERBB3: ENCODE-distal
- TM4SF18: ENCODE-proximal
- PLTP (phospholipid transfer protein): ENCODE-proximal
- UGT2B15: CollecTRI, DoRothEA, DoRothEA-A, HOCOMOCO, HTRI, HTRIdb, IntAct, JASPAR, TRRUST; PMID 19487245
- SMC3: KEGG
- GSTP1: CollecTRI, DoRothEA, ExTRI, NTNU.Curated, TRRUST; PMID 2112105, 8206948, 8702826
- HCLS1: ENCODE-distal
- SLC19A1: CollecTRI, DoRothEA, TRRUST; PMID 11078737
- CXADR: ENCODE-distal
- RCAN1: CollecTRI, ENCODE-proximal, GEREDB, SIGNOR; PMID 18641051
- TFPI: ENCODE-proximal
- SLC2A9: ENCODE-proximal
- BAGE2: ENCODE-proximal
- ITPRIP: ENCODE-proximal
- HSPA5: CollecTRI, ENCODE-proximal, ExTRI; PMID 11719466
- SULT2B1: DoRothEA, ENCODE-proximal, JASPAR, ReMap
- ORMDL3: ENCODE-distal
- CHL1: ENCODE-distal
- CLIC1: ENCODE-proximal
- MED15: DoRothEA, ENCODE-proximal, ReMap
- RBM39 (RNA binding motif protein 39): ENCODE-proximal
- RAB30 (RAB30, member RAS oncogene family): ENCODE-proximal
- SULT2A1: ENCODE-distal
- IL5RA: CollecTRI, DoRothEA, ExTRI, TFactS, TRRD, TRRUST; PMID 9742933
- PDGFRA: ENCODE-distal
- KLK8: ENCODE-distal
- BCL2L1: CollecTRI, DoRothEA, ExTRI, NTNU.Curated, TRRUST; PMID 11278399, 11332715, 15789036, 16911523
- DGCR8: ENCODE-proximal
- ANO3: ENCODE-distal
- NTF3: ENCODE-distal
- ZNF669: ENCODE-proximal
- MOK (MOK protein kinase): KEGG
- TGFB1: CollecTRI, CytReg, DoRothEA, DoRothEA-A, ExTRI, KEGG, NTNU.Curated, RegNetwork, SIGNOR, TFactS, TRED; PMID 10843986, 12794825, 15546613, 16327802, 16365456, 16730810, 16978906, 22429882 and 7 more
- GP6: ENCODE-proximal
- TBX21: KEGG
- CAVIN2: ENCODE-proximal
- GNB1L: ENCODE-proximal
- AOC3: ENCODE-distal
- SLC39A5: ENCODE-distal
- ATF7IP: KEGG
- H2BC5: ENCODE-distal
- NFE2: ENCODE-distal
- SULT1A4: ENCODE-distal
- S100A10: CollecTRI, ENCODE-proximal, ExTRI; PMID 19447143
- MMP13 (matrix metallopeptidase 13): CollecTRI, DoRothEA, DoRothEA-A, ExTRI, GEREDB, HOCOMOCO, NTNU.Curated, PAZAR, Pavlidis2021, RegNetwork, SIGNOR, TFactS, TRED, TRRUST; PMID 10779518, 10830307, 10891395, 10911363, 11274169, 11641401, 11689447, 11691923 and 27 more
- DDX47: ENCODE-proximal
- CYP19A1: CollecTRI, DoRothEA, ExTRI, GEREDB, HOCOMOCO, RegNetwork, SIGNOR, TRED, TRRUST; PMID 15688015, 16810058, 19022561, 21393445
- NCKAP1: ENCODE-distal, KEGG
- LPP: DoRothEA, ENCODE-distal, JASPAR, ReMap
- SOX7: CollecTRI, DoRothEA, TRRUST; PMID 22171135
- FYB1: ENCODE-distal
- GRAMD1C: ENCODE-proximal
- SLC40A1: ENCODE-distal
- CTTNBP2NL (CTTNBP2 N-terminal like): ENCODE-proximal
- IFT20 (intraflagellar transport 20): ENCODE-proximal
- CLTC: ENCODE-distal
- ABCB4: ENCODE-distal
- ARHGEF10L: ENCODE-distal
- STMN1 (stathmin 1): CollecTRI, DoRothEA, ExTRI, JASPAR, TRRUST; PMID 15474303, 17182846
- TERT: CollecTRI, DoRothEA, ExTRI, TRRUST; PMID 16452190, 20842112
- IFNG: CollecTRI, CytReg, DoRothEA, DoRothEA-A, ExTRI, HTRI, HTRIdb, KEGG, NTNU.Curated, TFactS, TRRUST; PMID 11801649, 11943142, 12626576, 12836278, 1314139, 14734615, 15187132, 15522880 and 13 more
- ZSCAN31: ENCODE-proximal
- KLF1: ENCODE-distal
- IL6: CollecTRI, CytReg, DoRothEA, ExTRI, KEGG, NTNU.Curated, TFactS, TRRUST; PMID 10037779, 10202034, 10542237, 11120852, 12667961, 15158360, 15389813, 17341596 and 15 more
- EXOC8: ENCODE-proximal
- H2BC15: ENCODE-proximal
- H3C3: ENCODE-distal, ENCODE-proximal
- SERPINA1: ENCODE-distal
- FNBP1: ENCODE-distal
- DDAH2: ENCODE-proximal
- KDM5B: ENCODE-distal
- H2AC7: ENCODE-proximal
- TM2D2: ENCODE-proximal
- CHMP3 (charged multivesicular body protein 3): ENCODE-proximal
- MMP3 (matrix metallopeptidase 3): CollecTRI, DoRothEA, ExTRI, GEREDB, RegNetwork, TRED, TRRUST; PMID 1429874, 14755151, 15777790, 23608488, 8957070, 9334186
- LEF1: KEGG
- MAPK8: CollecTRI, DoRothEA, ExTRI, TRRUST; PMID 10037172, 10092525, 10764760, 10954918, 12162804, 12183409, 12441106, 12637567 and 37 more
- DUSP1: CollecTRI, ENCODE-proximal, ExTRI, NTNU.Curated; PMID 19585511, 20702711
- CSPG4: ENCODE-distal
- PTPN7: ENCODE-distal
- TRMT2A: ENCODE-proximal
- NR0B2: CollecTRI, DoRothEA, ENCODE-distal, ExTRI, GEREDB, NTNU.Curated, RegNetwork, TFactS, TRED; PMID 12842887, 15292277, 19322021
- LBP: CollecTRI, DoRothEA, RegNetwork, TRED, TRRUST; PMID 15114678
- ANOS1: ENCODE-distal
- KATNB1 (katanin regulatory subunit B1): ENCODE-proximal
- CSF2: CollecTRI, CytReg, DoRothEA, DoRothEA-A, ExTRI, GEREDB, KEGG, NTNU.Curated, PAZAR, TFactS, TRRD, TRRUST; PMID 10330159, 11509589, 12760745, 15840658, 1900839, 19890352, 7579683, 8135780 and 3 more
- TTR (transthyretin): CollecTRI, ENCODE-distal, ExTRI, NTNU.Curated; PMID 7862129
- TRIM55: ENCODE-distal
- HNMT: ENCODE-distal, ENCODE-proximal
- CCL22: ENCODE-distal
- APP: CollecTRI, DoRothEA, DoRothEA-A, ExTRI, HTRI, HTRIdb, RegNetwork, TRED, TRRUST; PMID 11677255, 8015372, 8063812
- SNX5: ENCODE-proximal
- ZNFX1: ENCODE-proximal
- TMEM37 (transmembrane protein 37): ENCODE-distal
- TMEM255B: ENCODE-distal
- ALOX12: CollecTRI, DoRothEA, ExTRI, TRRUST; PMID 10973489, 14518567, 16478997, 18590721, 20508969
- SLC7A11: CollecTRI, ENCODE-proximal, NTNU.Curated; PMID 11213471
- MYL6: ENCODE-proximal
- OSGEPL1: KEGG
- SNX29P2: ENCODE-proximal
- TNC: CollecTRI, DoRothEA, ExTRI, RegNetwork, TRED, TRRUST; PMID 9154819
- CCND1: CollecTRI, DoRothEA, DoRothEA-A, ExTRI, HTRI, HTRIdb, KEGG, NTNU.Curated, RegNetwork, TFactS, TRED, TRRUST; PMID 10066798, 10500157, 10567390, 10790372, 11402335, 11410592, 11432833, 11745411 and 30 more
- BUD31: ENCODE-proximal
- GJA1: CollecTRI, DoRothEA, ExTRI, RegNetwork, TRED, TRRUST; PMID 10421804, 12064606, 15618352, 16978907, 8606973
- CCL20: CollecTRI, ENCODE-proximal, GEREDB; PMID 19350575
- FABP3 (fatty acid binding protein 3): ENCODE-distal
- RUNX2: CollecTRI, DoRothEA, FANTOM4, ReMap, RegNetwork, TRED, TRRUST; PMID 11604227
- PUM3: ENCODE-proximal
- ENC1: ENCODE-proximal
- ACTR1B: ENCODE-proximal
- PHF19: ENCODE-proximal
- HEY1: CollecTRI, DoRothEA, TFactS, TRRUST; PMID 12384550, 15314183
- SCN8A: ENCODE-distal
- ELN: CollecTRI, DoRothEA, ExTRI, NTNU.Curated, RegNetwork, TRED, TRRUST; PMID 10559225, 11557580, 11967999, 12135766, 1281483, 1637804
- ITPRIPL2: ENCODE-proximal
- H2BC6: ENCODE-distal, ENCODE-proximal
- CTSL: CollecTRI, DoRothEA, KEGG, TRRUST; PMID 9038212
- CPAP: KEGG
- FUT6 (fucosyltransferase 6): ENCODE-distal
- PPP2R5C: ENCODE-distal
- APOM: CollecTRI, DoRothEA, ExTRI, NTNU.Curated, TRRUST; PMID 21454713
- PON1: CollecTRI, DoRothEA, ExTRI, HTRI, HTRIdb, NTNU.Curated; PMID 21044622
- UBE2H: DoRothEA, ENCODE-proximal, ReMap
- C1R: ENCODE-distal
- ETS2: CollecTRI, DoRothEA, RegNetwork, TRED, TRRUST; PMID 22354960
- BCL2L13: ENCODE-proximal
- RIPOR3: ENCODE-distal
- KMT2E: ENCODE-proximal
- ESF1: ENCODE-proximal
- H4C9: ENCODE-distal, ENCODE-proximal
- MYB: CollecTRI, DoRothEA, ExTRI, FANTOM4, GEREDB, RegNetwork, TFactS, TRED, TRRD, TRRUST; PMID 12475180, 1527086, 8670250
- MAN1C1: ENCODE-distal
- UACA: ENCODE-distal, ENCODE-proximal
- DPYSL3: ENCODE-distal
- SVEP1 (sushi, von Willebrand factor type A, EGF and pentraxin domain containing 1): ENCODE-distal
- HAMP (hepcidin antimicrobial peptide): ENCODE-distal
- VEGFD: CollecTRI, DoRothEA, ExTRI, KEGG, NTNU.Curated, TRRUST; PMID 19136250, 23157741
- ATP5MC1: ENCODE-proximal
- MCFD2: ENCODE-distal
- GSG1: ENCODE-proximal
- MACC1: ENCODE-proximal
- BECN1: CollecTRI, DoRothEA, ExTRI, TRRUST; PMID 19060920
- LDHA: CollecTRI, DoRothEA, ExTRI, TRRUST; PMID 15794924, 9723176
- FIBIN (fin bud initiation factor homolog): ENCODE-distal
- TMEM212: ENCODE-proximal
- ZNF280D: ENCODE-distal
- PKD1L1: ENCODE-proximal
- SEMA3A: ENCODE-distal
- TNPO1: ENCODE-proximal
- AZI2: KEGG
- SFRP1: ENCODE-distal
- CARD6: ENCODE-distal
- ICAM5: ENCODE-distal
- FGF7: CollecTRI, DoRothEA, GEREDB, TRRUST; PMID 15840658
- ITGB1BP1: ENCODE-distal
- NUP153: ENCODE-distal
- SLC25A45: ENCODE-proximal
- UBE2L3: ENCODE-proximal
- STK40 (serine/threonine kinase 40): DoRothEA, ENCODE-proximal, HOCOMOCO, ReMap
- COLEC12: ENCODE-distal
- PDK1: CollecTRI, DoRothEA, ExTRI, NTNU.Curated, TRRUST; PMID 19910471
- CALM3: ENCODE-distal
- TNFRSF1B: CollecTRI, DoRothEA, ExTRI, TRRUST; PMID 15798216, 9743209
- LMO2: ENCODE-distal
- ASL (argininosuccinate lyase): ENCODE-distal
- DDIT3: ARACNe-GTEx, CollecTRI, DoRothEA, ENCODE-proximal, ExTRI, FANTOM4, SIGNOR, TFactS, TRRUST; PMID 12069855, 19299913, 22622069
- MMP7: CollecTRI, DoRothEA, ExTRI, HOCOMOCO, KEGG, KEGG-MEDICUS, NTNU.Curated, RegNetwork, TFactS, TRED, TRRUST; PMID 11158322, 11774399, 12851697, 12958188, 16494848, 18600430, 1899216, 19426720
- SLC4A1 (solute carrier family 4 member 1 (Diego blood group)): ENCODE-distal
- ESM1: ENCODE-proximal
- NDUFAF5: ENCODE-proximal
- IL12A: CollecTRI, DoRothEA, ExTRI, KEGG, TRRUST; PMID 16600913, 22904313
- IKZF3: ENCODE-distal
- SEC31A: ENCODE-distal
- PRAME: ENCODE-proximal
- NOP53: ENCODE-distal
- MRPL40: ENCODE-proximal
- LY86: ENCODE-distal
- MGMT: CollecTRI, DoRothEA, ExTRI, NTNU.Curated, TRRUST; PMID 10942771, 9731508
- ESYT1: ENCODE-distal
- MYO16: ENCODE-distal
- TNNI3: ENCODE-distal
- SLC25A37: DoRothEA, ENCODE-distal, ReMap
- RGS13: ENCODE-distal
- UBQLN1 (ubiquilin 1): ENCODE-proximal
- ZNF460: ENCODE-distal
- DHX32: ENCODE-proximal
- IL1RN: CollecTRI, CytReg, ENCODE-distal; PMID 11933077
- ADH1B: ENCODE-distal
- IER3: ENCODE-proximal
- FAM53C: ENCODE-proximal
- H1-5: ENCODE-proximal
- SPRED2: DoRothEA, ENCODE-proximal, HOCOMOCO, ReMap
- GPCPD1: ENCODE-distal
- TIPRL: ENCODE-proximal
- IL7: CollecTRI, ENCODE-distal, ExTRI; PMID 23157741
- LYPD1: ENCODE-distal
- ZKSCAN2: ENCODE-distal
- IFNB1: CollecTRI, CytReg, DoRothEA, ExTRI, KEGG, NTNU.Curated, RegNetwork, TRED, TRRUST; PMID 10848607, 17376932, 18035482, 20048166, 22065573, 22083261, 9660935
- LIMS1: ENCODE-proximal
- ETFB: ENCODE-distal
- MTF2: ENCODE-distal
- TRIB1: DoRothEA, ENCODE-proximal, ReMap
- POLD2: CollecTRI, DoRothEA, RegNetwork, TRED, TRRUST; PMID 10978529
- HSP90AB1: ENCODE-proximal
- EZR: CollecTRI, DoRothEA, DoRothEA-A, ExTRI, HTRI, HTRIdb, NTNU.Curated, TRRUST; PMID 19164283
- COL4A2: ENCODE-distal
- LAMA4: DoRothEA, ENCODE-distal, RegNetwork, TRED
- MSH5: ENCODE-proximal
- CD226: ENCODE-distal
- LRRC32: ENCODE-distal
- FADS3: ENCODE-distal
- PCMT1: ENCODE-distal
- EDN1: CollecTRI, DoRothEA, ENCODE-distal, ENCODE-proximal, ExTRI, KEGG, RegNetwork, TFactS, TRED, TRRUST; PMID 12208352, 16740983, 1918021, 21216243, 21239258, 22301113
- CSF1: CollecTRI, CytReg, DoRothEA, ExTRI, TRRUST; PMID 1448070, 24994901, 7642615, 8981358
- BSDC1: ENCODE-proximal
- VWA7: ENCODE-proximal
- H2AC6 (H2A clustered histone 6): ENCODE-distal
- ARID1A: DoRothEA, ENCODE-proximal, HOCOMOCO, JASPAR, ReMap
- FOXL1: ENCODE-distal
- GGT5: ENCODE-distal
- RHBDF1: ENCODE-proximal
- TXNDC2: ENCODE-proximal
- FN1: CollecTRI, ENCODE-distal, ExTRI, NTNU.Curated; PMID 10325245, 10421838, 11052809, 11896591, 21479385, 23744703, 24342046, 9756884
- MAPRE2: CollecTRI, DoRothEA, ENCODE-proximal, ExTRI, ReMap; PMID 2548844
- BAGE: ENCODE-proximal
- TNFAIP1: CollecTRI, ENCODE-proximal, ExTRI; PMID 19593659
- H2BC11: ENCODE-proximal
- FOXF1: ENCODE-distal
- GREM1: ENCODE-distal
- MT2A: CollecTRI, DoRothEA, ENCODE-proximal, TFactS, TRRD
- PLAU: CollecTRI, DoRothEA, ExTRI, NTNU.Curated, TRRUST; PMID 10454570, 11115541, 11774399, 8123597, 8570190
- FHL2: DoRothEA, ENCODE-proximal, ReMap
- SNAP29: ENCODE-proximal
- HK1: DoRothEA, ENCODE-proximal, ReMap
- NNMT: ENCODE-proximal
- SPRR1B: CollecTRI, DoRothEA, ExTRI, NTNU.Curated, RegNetwork, TRED, TRRUST; PMID 10918063, 11792626, 12682075
- PTN: CollecTRI, DoRothEA, ExTRI, HOCOMOCO, TRRUST; PMID 16199533
- H2BC13: ENCODE-proximal
- FKBP9: ENCODE-distal
- TFF3: CollecTRI, DoRothEA, ENCODE-distal, NTNU.Curated, RegNetwork, TRED; PMID 10095097
- ALDOC: ENCODE-distal
- OPRM1: CollecTRI, DoRothEA, NTNU.Curated, TRRUST; PMID 11901219, 18463202, 18523482
- RARG: CollecTRI, DoRothEA, TRRUST; PMID 9377582
- SOAT2: ENCODE-distal
- UBXN11: ENCODE-distal
- NOS2 (nitric oxide synthase 2): CollecTRI, DoRothEA, ExTRI, HOCOMOCO, JASPAR, RegNetwork, TRED, TRRUST; PMID 11254551, 12020969, 12788789, 14686613, 14962367, 16421203, 16771680, 17105733 and 3 more
- KLF6: ARACNe-GTEx, CollecTRI, DoRothEA, ENCODE-proximal, GEREDB, ReMap; PMID 15378003
- VWDE: ENCODE-distal
- ZBTB21: ENCODE-proximal
- BRD2: ENCODE-proximal
- TMEM121B: ENCODE-distal
- LOX: DoRothEA, ENCODE-distal, RegNetwork, TRED
- CYP1A2: CollecTRI, DoRothEA, ExTRI, GEREDB, TRRUST; PMID 12135113
- RHBG: ENCODE-distal
- ACSM3: ENCODE-distal
- ELOVL2 (ELOVL fatty acid elongase 2): ENCODE-distal
- PDAP1: ENCODE-proximal
- MAT2A: CollecTRI, DoRothEA, ExTRI, RegNetwork, TRED, TRRUST; PMID 14530285
- AHSG: ENCODE-distal
- CRKL: ENCODE-proximal
- ACTA1: CollecTRI, DoRothEA, DoRothEA-A, ORegAnno, PAZAR, TRRUST; PMID 1460048
- H2AC1: ENCODE-distal
- ZNF438: DoRothEA, ENCODE-proximal, JASPAR, ReMap
- SPRR3: CollecTRI, DoRothEA, RegNetwork, TRED, TRRUST; PMID 9889002
- PDCD1LG2: ENCODE-proximal
- THAP7: ENCODE-proximal
- SPRTN: ENCODE-proximal
- HNRNPA3: ENCODE-distal
- DCN: CollecTRI, DoRothEA, ENCODE-distal, ExTRI, TRRUST; PMID 7499226, 8798756, 8940199
- MAPK1: ENCODE-proximal, KEGG
- H2BC14: ENCODE-proximal
- TBCA: ENCODE-distal
- SUB1: ENCODE-distal
- RAB11B: ENCODE-proximal
- RRAGD: ENCODE-distal
- PPP2R5B: ENCODE-proximal
- SLC13A3: ENCODE-distal
- SAMSN1: ENCODE-distal
- PLAUR: CollecTRI, DoRothEA, DoRothEA-A, ExTRI, HTRI, HTRIdb, NTNU.Curated, PAZAR, RegNetwork, TFactS, TRED, TRRD, TRRUST; PMID 10471035, 11234878, 15040011, 15963460, 16893520, 17510314, 20736951, 8761947 and 1 more
- NUSAP1 (nucleolar and spindle associated protein 1): ENCODE-distal
- CD109: ENCODE-proximal
- THBD: KEGG
- VIP: DoRothEA, PAZAR, RegNetwork, TRED; PMID 10464293
- GCLC: CollecTRI, DoRothEA, DoRothEA-A, ExTRI, GEREDB, HTRI, HTRIdb, NTNU.Curated, TRRUST; PMID 10218647, 10350652, 10751553, 11007940, 11233143, 11912197, 16054171, 9610371 and 1 more
- PCK2: CollecTRI, DoRothEA, GEREDB, TRRUST; PMID 1325459
- DDAH1: ENCODE-proximal
- DKK1: CollecTRI, ENCODE-proximal, ExTRI, GEREDB; PMID 11867524, 23752183
- CLCN6: ENCODE-proximal
- SDF2L1 (stromal cell derived factor 2 like 1): ENCODE-proximal
- PIK3R5: ENCODE-distal
- PDGFB: CollecTRI, ExTRI, KEGG-MEDICUS; PMID 10506481, 9488709
- CBX5: ENCODE-distal
- SELL: ENCODE-distal
- H2AC8: ENCODE-distal, ENCODE-proximal
- MTTP: ENCODE-distal
- ITPRID2 (ITPR interacting domain containing 2): ENCODE-distal
- SLC41A2: ENCODE-distal
- AR: CollecTRI, DoRothEA, ExTRI, GEREDB, TRRUST; PMID 11504717, 12917209, 15327830, 16732317, 20148354, 8798722, 9591784, 9867253
- NUBPL: ENCODE-proximal
- TM4SF1 (transmembrane 4 L six family member 1): ENCODE-proximal
- MAD2L1BP (MAD2L1 binding protein): ENCODE-proximal
- AIFM3: ENCODE-distal
- PPARD: CollecTRI, DoRothEA, DoRothEA-A, ExTRI, HTRI, HTRIdb, KEGG, NTNU.Curated, TRRUST; PMID 15470497, 18625220
- CD4: ENCODE-distal
- GBP4 (guanylate binding protein 4): ENCODE-distal
- RPL12: ENCODE-distal
- INSIG2: ENCODE-distal
- MMP12 (matrix metallopeptidase 12): CollecTRI, DoRothEA, DoRothEA-A, HTRI, HTRIdb, NTNU.Curated, RegNetwork, TRED, TRRUST; PMID 10807873, 11444842, 12622720, 15702969, 22652451
- POSTN: CollecTRI, ENCODE-distal, ExTRI; PMID 8191546
- COL1A2: CollecTRI, ENCODE-distal, ExTRI; PMID 12384935, 8621730
- DENND1A: ENCODE-proximal
- IRF8: ENCODE-distal
- NPY (neuropeptide Y): CollecTRI, DoRothEA, DoRothEA-A, ExTRI, GEREDB, NTNU.Curated, PAZAR, RegNetwork, TRED, TRRUST; PMID 12760745, 17081520, 8036020, 8123590
- VIM: CollecTRI, DoRothEA, DoRothEA-A, ENCODE-proximal, ExTRI, GEREDB, KEGG, ORegAnno, PAZAR, RegNetwork, TFactS, TRED, TRRD; PMID 14654785, 16831196, 2922288, 7986748
- SMN1: CollecTRI, DoRothEA, TRRUST; PMID 15550677
